terrecyclic acid A biosynthetic gene cluster (FunBGCs FBGC00739)

Organism: Aspergillus terreus ATCC 20516

Genes, in cluster order
- terC (XCN71006.1; 274 aa, -): short-chain dehydrogenase/reductase TerC
- terB (XCN71005.1; 510 aa, +): cytochrome P450 monooxygenase TerB
- terA (XCN71004.1; 367 aa, +): terpene synthase TerA
- terD (XCN71007.1; 509 aa, +): major facilitator superfamily transporter TerD

References: PMID 38873062